Reaction: Unknown (MNXM1104963) + 4-(hydroxylamino)-N,N-dimethylaniline (MNXM2616) = N,N-dimethyl-4-nitrosoaniline (MNXM2697) + (S)-styrene glycol (MNXM504793)
Not balanced or not checked.

The same reaction in each source database:
- SABIO-RK: N,N-Dimethyl-4-nitrosoaniline + 1-Phenylethane-1,2-diol = Unknown + 4-(Hydroxylamino)-N,N-dimethylaniline

Names: alcohol dehydrogenase (nicotinoprotein)
EC numbers: 1.1.99.36 (alcohol dehydrogenase (nicotinoprotein))
Source identifiers: SABIO-RK 14277
MetaNetX MNXR172167
